Reaction: N(6)-(1-hydroxy-2-oxoethyl)-L-lysyl-[protein] (MNXM1090979) + H2O (WATER) = L-lysyl-[protein] (MNXM1091310) + glycolate (MNXM222)
Not balanced or not checked.
Compounds:
- N(6)-(1-hydroxy-2-oxoethyl)-L-lysyl-[protein] (MNXM1090979; rheaG:14845)
- H2O (WATER; mnx:WATER), H2O, charge 0, SMILES [H]O[H]
- L-lysyl-[protein] (MNXM1091310; rheaG:9752)
- glycolate (MNXM222; chebi:29805), C2H3O3, charge -1, SMILES O=C([O-])CO

The same reaction in each source database:
- Rhea: N(6)-(1-hydroxy-2-oxoethyl)-L-lysyl-[protein] + H2O = glycolate + L-lysyl-[protein] + H(+)

Names: protein deglycase
EC numbers: 3.5.1.124 (protein deglycase)
Source identifiers: Rhea 57192
MetaNetX MNXR170874
